AMP biosynthesis via de novo pathway in Kineococcus radiotolerans (strain ATCC BAA-149 / DSM 14245 / SRS30216)

Class: Purine metabolism

Sub-pathway: AMP from IMP
Step 1 of 2: Adenylosuccinate synthetase, gene purA (Krad_4119), UniProt A6WFJ3, EC 6.3.4.4
  IMP + L-aspartate + GTP = N(6)-(1,2-dicarboxyethyl)-AMP + GDP + phosphate + 2 H(+) [RHEA:15753]
  Cofactors: Mg(2+)
  Location: Cytoplasm
  Evidence for the pathway: by sequence model
